Pathway figure: Summary of oxidative stress triggers and HO-1 related cellular responses
Paper: Therapeutic Applications of Carbon Monoxide. Melissa Knauert, et al. Oxid Med Cell Longev. 2013;2013:360815. PMC3932177, F2

Caption: Summary of oxidative stress triggers and HO-1 related cellular responses. BV: biliverdin, BR: bilirubin; otherwise abbreviations are as defined in the text. Oxidative stresses trigger ROS which in turn trigger the MAPK pathway as well as HO-1 via MAPK dependent and independent mechanisms. MAPK further signals through STAT3 to upregulate HO-1 transcription. HO-1 produces free iron which is sequestered into ferritin, biliverdin which is converted into bilirubin, and CO which is stable and diffuses readily. CO production further increases HO-1 levels. In addition, CO influences multiple other signaling pathways to decrease apoptosis and inflammation.
